Automatic matches of the figure's words to Homo sapiens gene names (unchecked): ERBB3, ERBB2, PTEN

Caption: RPPA data shows increases in ErbB3, ErbB2, MET, PI3K, pBAD and pERK protein expression in M12 cells relative to the parental p69 cell lines (: green targets). Western blot () confirms a decrease in PTEN expression (red). These proteins figure prominently in signal transduction pathways that are targeted by miR-125b and miR-22. Intermediates in yellow (AKT, RAS and pMEK) were not included in the proteome analysis. miR-125b directly targets ErbB2, ErbB3 and MET and miR-22 targets PTEN [,]. We propose that the loss of tumor suppressor miR-125b in the M12 cell line would result in enhanced signaling via the PI3K/AKT pathway and the RAS/pMEK pathway as regulated by MET. Conversely, miR-22 targets PTEN, the loss of which by increased expression of miR-22 further exacerbates PI3K signaling. In this scenario the dysregulation of these two miRs could contribute to the highly tumorigenic/metastatic phenotype displayed by the M12 cells compared to the parental p69 cell line and subsequently contribute to prostate tumorigenesis.
Paper: Dual Action of miR-125b As a Tumor Suppressor and OncomiR-22 Promotes Prostate Cancer Tumorigenesis. William T. Budd, et al. PLoS One. 2015;10(11):e0142373. PMC4636224, F6
Pathway figure: Dual Action of miR-125b As a Tumor Suppressor and OncomiR-22 Promotes Prostate Cancer Tumorigenesis
